gallate degradation II

Organisms with evidence: Pseudomonas putida, Pseudomonas putida PDC
Source: MetaCyc
The source copy stores no step order; order and directions below are inferred from shared metabolites.

Steps:
1. gallate + oxygen => 2-pyrone-4,6-dicarboxylate + H2O + H+ (EC 1.13.11.-; RXN-11861)
   enzyme: gallate:oxygen 3,4-oxidoreductase [Pseudomonas putida], encoded by pcaH (P00437) + pcaG (P00436)
2. 2-pyrone-4,6-dicarboxylate + H2O => (1E)-4-oxobut-1-ene-1,2,4-tricarboxylate + H+ (EC 3.1.1.57; RXN-2462)
   enzyme: 2-pyrone-4,6-dicarboxylate hydrolase [Comamonas testosteroni], encoded by pmdD (Q93PS7); inhibited by Mn2+, Co2+, Cu2+, Zn2+
   enzyme: 2-pyrone-4,6-dicarboxylate hydrolase [Sphingomonas sp. SYK6], encoded by ligI (SLG_12570); inhibited by Zn2+, N-ethylmaleimide, 5,5'-dithio-bis-2-nitrobenzoate
   enzyme: 2-pyrone-4,6-dicarboxylate hydrolase [Pseudomonas straminea], encoded by proL (Q75T30); inhibited by p-chloromercuribenzoate, Hg2+, Cu2+, Mn2+, Zn2+, Co2+
   enzyme: 2-pyrone-4,6-dicarboxylate hydrolase, gene not recorded
3. (1E)-4-oxobut-1-ene-1,2,4-tricarboxylate <=> (1E,3E)-4-hydroxybuta-1,3-diene-1,2,4-tricarboxylate (EC 5.3.2.8; RXN-9983; spontaneous)
   enzyme: 4-oxalomesaconate tautomerase [Pseudomonas putida], encoded by gllD (PP_2513)
4. (1E,3E)-4-hydroxybuta-1,3-diene-1,2,4-tricarboxylate + H2O <=> 2-hydroxy-4-oxobutane-1,2,4-tricarboxylate (EC 4.2.1.83; RXN-2463)
   enzyme: 4-oxalomesaconate hydratase [Sphingomonas sp. SYK6], encoded by ligJ (SLG_12520); activated by L-cysteine; inhibited by Hg2+
   enzyme: 4-carboxy-2-hydroxymuconate hydratase [Comamonas testosteroni], encoded by pmdE (Q93PS9)
   enzyme: 4-oxalmesaconate hydratase [Pseudomonas putida], encoded by gllB (PP_2515); cofactors: Zn2+; located in cytosol
   enzyme: 4-oxalomesaconate hydratase [Pseudomonas straminea], encoded by proH (Q9AQI1); inhibited by copper sulfate, Hg2+, Zn2+, p-chloromercuribenzoate
5. 2-hydroxy-4-oxobutane-1,2,4-tricarboxylate <=> pyruvate + oxaloacetate (EC 4.1.3.17; RXN-2464)
   enzyme: 4-carboxy-4-hydroxy-2-oxoadipate aldolase [Pseudomonas putida], encoded by galC (PP_2514); cofactors: Mn2+, Mg2+; inhibited by oxaloacetate (noncompetitive)
   enzyme: 4-carboxy-4-hydroxy-2-oxoadipate aldolase [Comamonas testosteroni], encoded by pmdF (Q93PS8)
   enzyme: 4-oxalocitramalate aldolase [Pseudomonas straminea], encoded by proA (Q9AQI0); cofactors: Mg2+; inhibited by oxaloacetate (competitive), p-chloromercuribenzoate, Hg2+
   enzyme: 4-oxalocitramalate aldolase [Sphingomonas sp. SYK6], encoded by ligK (SLG_12550); cofactors: Mg2+; inhibited by Hg2+, oxaloacetate (competitive), N-ethylmaleimide
   enzyme: 4-hydroxy-4-methyl-2-oxoglutarate aldolase [Pseudomonas putida], encoded by gllC

Genes (15): pcaH, pcaG, pmdD, ligI, proL, gllD, ligJ, pmdE, gllB, proH, galC, pmdF, proA, ligK, gllC

Identifier: GALLATE-DEGRADATION-I-PWY
Pathway class: Gallate Degradation
Linked pathways: oxaloacetate -> TCA cycle I (prokaryotic)
Expected taxonomic range: Bacteria
Key reactions: gallate 3,4-dioxygenase
References: PMID 7142106, 21219457, 12769668, 4342601

Summary:
General Background

Gallate and structurally related compounds are widely distributed in nature. Plant lignin and tannins are major sources of these compounds, which are degraded by soil microorganisms as part of the terrestrial carbon cycle. Gallate is also used industrially in inks and paints, and gallate esters are used as food, cosmetics and pharmaceutical antioxidants. Gallate and its derivatives are also of interest in drug development (reviewed in [PMID 12769668].

Gallate and related compounds contain a benzene nucleus and at least 2 phenolic hydroxyl groups. Under aerobic conditions the benzene ring is cleaved by varioius dioxygenases. The benzene nucleus can be cleaved by ortho or meta fission enzymes, leading to different degradation pathways. Several distinct pathways of aerobic aromatic catabolism can be initiated by these dioxygenases, and their distribution among bacteria is complex [Gottschalk86]. Examples of these oxidative pathways are shown in MetaCyc pathways gallate degradation II, methylgallate degradation, protocatechuate degradation I (meta-cleavage pathway), protocatechuate degradation II (ortho-cleavage pathway), and superpathway of aromatic compound degradation via 3-oxoadipate. An anaerobic pathway for gallate degradation is shown in MetaCyc pathway gallate degradation III (anaerobic).

About This Pathway

Fluorescent pseudomonads such as Pseudomonas putida can cleave gallate using the inducible ortho fission enzyme, protocatechuate 3,4-dioxygenase. However, the product 2-pyrone-4,6-dicarboxylate (PDC) is usually not degraded further due to the lack of an enzyme that can process PDC. A strain that contains a 2-pyrone-4,6-dicarboxylate hydrolase enzyme was isolated from soil by selection for growth on PDC as the sole carbon source, and named Pseudomonas putida PDC. Extracts of cells grown with PDC contained the hydrolase and high levels of gallate dioxygenase, but demonstrated only low activity against protocatechuate. Cells adapted to gallate expressed the hydrolase while cells adapted to protocatechuate did not. Thin layer chromatography of derivatized catabolites produced by cells grown with PDC revealed 4-carboxy-2-oxo-3-hexenedioate, pyruvate, and oxaloacetate. The time of the appearance of these compounds was used to propose the catabolic pathway [PMID 7142106].

In this pathway, the lactone, 2-pyrone-4,6-dicarboxylate, is hydrolyzed to the open chain keto form of the ring fission product. The enol tautomer, (1Z,3Z)-4-hydroxybuta-1,3-diene-1,2,4-tricarboxylate, can form spontaneously or enzymatically [PMID 21219457]. Hydration by a hydratase forms 4-carboxy-4-hydroxy-2-oxoadipate. This is cleaved to pyruvate and oxaloacetate by the aldolase. These 2 metabolites enter central metabolism, as indicated by the pathway link. These results demonstrated that Pseudomonas putida PDC can use enzymes of the meta fission pathway to degrade gallate [PMID 7142106, 4342601].

It should be noted that a second route of gallate degradation exists in Pseudomonas putida, which involves a highly specific gallate dioxygenases (see gallate degradation I).
